Organism: Homo sapiens
Source: iPTMnet

Substrates (phosphorylation sites) (4):
- MAP2K3 (mitogen-activated protein kinase kinase 3): S218 (SIGNOR); PMID 9786855
- MARK1 (microtubule affinity regulating kinase 1): T215 (HPRD); T215 (UniProt); PMID 14517247, 14976552, 18691976
- MARK2 (microtubule affinity regulating kinase 2): T208 (neXtProt); T208 (UniProt); PMID 14517247, 14976552
- STK3 (serine/threonine kinase 3): T180 (neXtProt); PMID 22075148

Enzyme: TAOK1 (TAO kinase 1)
